A Model of Cardiac Muscle Mechanics and Energetics (CellML model, repository ModelEngineering/ExplorerSB)

Publication: PMID 7276000

This model is known to run in both OpenCell and COR. The units are consistent throughout, although it does not recreate all the published results. It contains a time delay, which was ignored in the model. This model simulates an isometric contraction.
Abstract: A model of cardiac muscle is proposed in which the contractile element is described by the sliding-filament theory of muscle contraction. The model is able to reproduce the time-varying patterns of tension, velocity of shortening, and muscle shortening as well as oxygen consumption of isometric or isotonic contractions. Quick releases can also be simulated in the model as well as changes in contractile state and initial muscle length. The results obtained with the model are in agreement with a wide range of experimental data concerning the mechanics and energetics of mammalian cardiac muscle.
The original paper reference is cited below:
A Model of Cardiac Muscle Mechanics and Energetics, Ronney B. Panerai, 1980, Journal of Biomechanics, 13, 929-940. PubMed ID: 7276000

Component environment
  values: x = 10 nanometer
Component Crossbridges_attached
  values: n = 0, h = 12 nanometer
  d(n)/dt = f * (A_c - n) - g * n
Component f
  values: f_1 = 70 per second
  f = {0 if x < 0; f_1 * x / h if x >= 0 and x < h; otherwise 0}
Component g
  values: g_1 = 40 per second, g_2 = 240 per second
  g = {g_2 if x < 0; g_1 * x / h if x >= 0 and x < h; otherwise g_1 * x / h}
Component Ca_sarcoplasm
  values: t_d = 0.3 second, a_1 = 200 per second squared, b_1 = 5 per second squared, Ca_0 = 4.5e-07 molar
  Ca_f = Ca_0 * abs(1 - exp((-a_1) * t^2)) * exp((-b_1) * (t - t_d)^2)
Component Actin_free
  values: A_c = 1, c_1 = 2e+14 per second, c_2_0 = 20 per second, k_i = 30.9, q = 1.45, AT_0 = 2
  c_2 = c_2_0 * exp(k_i * (s_h / 1)^q)
  d(A_c)/dt = c_1 * (Ca_f / 1)^2 * (AT_0 - A_c) - c_2 * A_c
Component Series_Elastic_Element
  values: alpha_s = 0.1027 force, beta_s = 20 muscle length, x_so = 0.0387 muscle length, L_max = 1 muscle length
  F_SE = alpha_s * (exp(beta_s * x_s / (1 * 1)) - 1)
Component SE_constants
  x_s = x_so + s_h + x_m - L_max
Component Parallel_Elastic_Element
  values: alpha_p = 0.00224 force, beta_p = 20 muscle length, x_po = 0.221 muscle length
  F_PE = alpha_p * (exp(beta_p * x_p / (1 * 1)) - 1)
Component PE_constants
  x_p = x_po - s_h
Component Contractile_Element
  F_CE = F_SE - F_PE
Component s_h
  values: F_PL = 3 force
  s_h = x_po - 1 * 1 * log10(1 + F_PL / alpha_p) / beta_p
Component X_0
  values: F_PL = 3 force
  X_S_0 = 1 * 1 * log10(1 + F_PL / alpha_s) / beta_s
  X_M_0 = X_S_0 + L_max - s_h - x_so